UDP-L-arabinose biosynthesis and transport

Organism: Oryza sativa
Source: Plant Reactome R-OSA-1119574; GO: UDP-L-arabinose biosynthetic process (GO:0033358)

Parent pathway: Carbohydrate metabolism

L-Arabinose, the 4-epimer of D-xylose, is a monosaccharide found in the plant’s cell wall. The biosynthesis of UDP-L-arabinose occurs via two routes. The de novo synthesis of UDP-L-arabinose involves the epimerization of UDP-D-xylose by a UDP-D-xylose 4-epimerase. The reverse reaction (UDP-L-arabinose --> UDP-D-xylose) is also catalyzed by the same enzyme (Fan & Feingold 1970). In Arabidopsis, the orthologous MUR4 protein (At1g30620) is shown to be localized in the Golgi membranes (Burget et al. 2003). The alternative salvage pathway recycles free arabinose (a byproduct of cell wall degradation) into UDP-L-arabinose in two steps: first, L-arabinokinase phosphorylates β-L-arabinopyranose, and then β-L-arabinose-1-phosphate is converted to UDP-L-arabinose by a UDP-sugar pyrophosphorylase. In the plant cell wall, the majority of arabinose is found in a furanose (not pyranose) configuration. UDP-L-arabinose mutase (UAM) catalyzes the interconversion of UDP-L-arabinopyranose (UDP-Arap) and UDP-L-arabinofuranose (UDP-Araf) (Saqib et al. 2019). At thermodynamic equilibrium, in vitro, the ratio of the pyranose form over the furanose form is 90:10. The ratio of the pyranose to furanose forms reached a plateau at 93:7 from both pyranose- and furanose-forming directions. Native rice mutase is believed to exist as a complex composed of several different UAM monomers localized on the Golgi membranes (Konishi et al. 2010). UDP-Araf is transported from the cytosol into the Golgi lumen by UDP-Araf transporters localized in the Golgi membrane (Rautengarten et al. 2017), where it is utilized by glycosyltransferases to glycosylate various entities (i.e. proteins and signaling peptides) for subsequent cell wall biosynthesis. (This pathway replaces the arabinose biosynthesis I and II and contains additional reactions. Shayla Rao, an undergraduate at Oregon State University assisted in literature review for this pathway.)
PMID: 10517829, 31679023, 5483919, 14426659, 20057139, 12566589, 15326166, 28373556

Steps, following the curated links (steps without a link are placed after those that make their inputs):

Step 1. Transport of arabinose from cell wall to cytosol
L-arabinose [plant-type cell wall] -> L-arabinose [cytosol]
Where:
  L-arabinose = L-arabinopyranose

Step 2. L-arabinose-->beta-L-arabinose 1-phosphate
In salvage pathway, L-arabinose, a product of cell wall degradation is recycled. This pathway contains two steps. In the first step, L-arabinose is converted to beta-L-arabinose 1-phosphate by L-arabinokinase and in the second step, beta-L-arabinose 1-phosphate is converted into UDP-L-arabinose by UDP-sugar pyrophosphorylase.
L-arabinose + ATP -> beta-L-arabinose 1-phosphate + ADP
Compartment: cytosol
Enzyme or catalyst: L-arabinokinase, L-arabinokinase activity (EC 2.7.1.46)
Where:
  L-arabinokinase = any of L-arabinokinase-1 (Os02g0141300), L-arabinokinase-2
PMID: 12566589
Followed by: step 3

Step 3. beta-L-arabinose 1-phosphate+UTP->UDP-L-arabinose+diphosphate
In salvage pathway, L-arabinose, a product of cell wall degradation is recycled. This pathway contains two steps. In the first step, L-arabinose is converted to beta-L-arabinose 1-phosphate by L-arabinokinase and in the second step, beta-L-arabinose 1-phosphate is converted into UDP-L-arabinose by UDP-sugar pyrophosphorylase.
UTP + beta-L-arabinose 1-phosphate + H+ -> PPi + UDP-beta-L-arabinopyranose
Compartment: cytosol
Enzyme or catalyst: USP, L-arabinokinase activity (EC 2.7.1.46)
PMID: 15326166, 12566589

Step 4. UDP-glucose + 2 NAD+ + H2O -->UDP-glucuronate + 2 NADH + 2 H+
UDP-glucose 6-dehydrogenase converts UDP-glucose to UDP-glucuronate. In rice five genes (UGD1-5) encode this enzyme.
UDP-Glc + 2 NAD+ + H2O -> UDP-GlcA + 2 H+ + 2 NADH
Compartment: cytosol
Enzyme or catalyst: UGD, UDP-glucose 6-dehydrogenase activity (EC 1.1.1.22)
Where:
  UDP-Glc = UDP-alpha-D-glucose(2-)
  UDP-GlcA = UDP-alpha-D-glucuronate(3-)
  UGD = any of UGD1, UGD2, UGD3, UDP-glucose 6-dehydrogenase (LOC_OS12G25690.1) (UGD4), UDP-glucose 6-dehydrogenase (LOC_OS12G25700.1) (UGD5)

Step 5. Transport of UDP-glucuronate from cyt to golgi lumen
Transport of UDP-glucuronate from the cytosol to the Golgi lumen by UUAT (UDP-URONIC ACID TRANSPORTER) located in the Golgi membrane. The rice gene Os05g0121900 is the ortholog of Arabidopsis gene AT5G04160 encoding UUAT1.
UDP-GlcA [cytosol] -> UDP-GlcA [Golgi lumen]
Enzyme or catalyst: UUAT1 (Os05g0121900) [Golgi membrane], UDP-glucuronate transmembrane transporter activity
PMID: 12566589

Step 6. UDP-D-glucuronate + H+ -->UDP-D-xylose + CO2
UDP-D-xylose synthase/UDP-glucuronate decarboxylase (UXS) converts UDP-D-glucuronate to UDP-D-xylose. This enzyme is associated with Golgi. No cytosolic paralog has been identified in the rice, however in many plants, this reaction occurs in parallell in cytosol and Golgi lumen.
H+ + UDP-GlcA -> UDP-Xyl + CO2
Compartment: Golgi lumen
Enzyme or catalyst: UXS (Os01g0969100), UDP-D-apiose synthase activity
Where:
  UDP-Xyl = UDP-alpha-D-xylose(2-)
PMID: 12566589

Step 7. UDP-arabinofuranose->UDP-L-arabinose
UDP-L-arabinose mutase (UAM), involved in the biosynthesis of cell wall non-cellulosic polysaccharides, catalyzes the interconversion of UDP-L-arabinopyranose (UDP-Arap) and UDP-L-arabinofuranose (UDP-Araf) (Saqib et al. 2019). At thermodynamic equilibrium, in vitro the ratio of the pyranose form over the furanose form is 90:10. The ratio of the pyranose to furanose forms reached a plateau at 93:7 from both pyranose- and furanose-forming directions. Native rice mutase is believed to exist as a complex composed of several different UAM monomers.
UDP-beta-L-arabinofuranose -> UDP-beta-L-arabinopyranose
Compartment: cytosol
Enzyme or catalyst: UAM [Golgi membrane], UDP-arabinopyranose mutase activity (EC 5.4.99.30)
Where:
  UAM = complex of UAM1/RGP1, UAM2/RGP2, UAM3/RGP3
PMID: 12566589, 28373556, 31679023

Step 8. Transport of UDP-L-arabinopyranose from golgi lumen to cytosol
UDP-beta-L-arabinopyranose [Golgi lumen] -> UDP-beta-L-arabinopyranose [cytosol]
PMID: 28373556

Step 9. UDP-L-arabinopyranose->UDP-Xyl
UDP-L-arabinose biosynthesis from UDP-xylose is catalyzed by UDP-d-Xylose 4-Epimerase (UEL). This rreaction is reversible. In rice three genes encode UEL (1-3).
UDP-beta-L-arabinopyranose -> UDP-Xyl
Compartment: Golgi lumen
Enzyme or catalyst: UEL [Golgi membrane], UDP-arabinose 4-epimerase activity (EC 5.1.3.5)
Where:
  UEL = any of UEL-1, UEL-2, UEL-3
PMID: 12566589

Step 10. UDP-Xyl->UDP-L-arabinopyranose
UDP-L-arabinose biosynthesis from UDP-xylose is catalyzed by UDP-d-Xylose 4-Epimerase (UEL). This rreaction is reversible. In rice three genes encode UEL (1-3).
UDP-Xyl -> UDP-beta-L-arabinopyranose
Compartment: Golgi lumen
Enzyme or catalyst: UEL [Golgi membrane], UDP-arabinose 4-epimerase activity (EC 5.1.3.5)
PMID: 12566589

Step 11. UDP-L-arabinose--->UDP-arabinofuranose
UDP-L-arabinose mutase (UAM), involved in the biosynthesis of cell wall non-cellulosic polysaccharides, catalyzes the interconversion of UDP-L-arabinopyranose (UDP-Arap) and UDP-L-arabinofuranose (UDP-Araf) (Saqib et al. 2019). At thermodynamic equilibrium, in vitro the ratio of the pyranose form over the furanose form is 90:10. The ratio of the pyranose to furanose forms reached a plateau at 93:7 from both pyranose- and furanose-forming directions. Native rice mutase is believed to exist as a complex composed of several different UAM monomers.
UDP-beta-L-arabinopyranose -> UDP-beta-L-arabinofuranose
Compartment: cytosol
Enzyme or catalyst: UAM [Golgi membrane], UDP-arabinopyranose mutase activity (EC 5.4.99.30)
PMID: 12566589, 28373556, 31679023

Step 12. transport of UDP-AraF from cyt to Golgi
UDP-Araf is transported from cytosol into the Golgi lumen by UDP-Araf transporters localized in the Golgi membrane (Rautengarten et al. 2017), where it is utilized by glycosyltransferases to glycosylate various entities (i.e. proteins and signaling peptides, etc.) for subsequent cell wall biosynthesis.
UDP-beta-L-arabinofuranose [cytosol] -> UDP-beta-L-arabinofuranose [Golgi lumen]
Enzyme or catalyst: UAfT [Golgi membrane], arabinose transmembrane transporter activity
Where:
  UAfT = any of UAfT-1, UAfT-2 (Os05g0494500), UAfT-3 (Os11g0139400), UAfT-4 (Os12g0136100)
PMID: 28373556

Members (20): Os01g0969100, Os02g0141300, Os05g0121900, Os05g0494500, Os11g0139400, Os12g0136100, Q0D9R8, UAM1, UAM2, UAM3, UAfT-1, UEL-1, UEL-2, UEL-3, UGD1, UGD2, UGD3, UGD4, UGD5, USP